Organism: Mus musculus

Ligands in cell-cell communication lists:
1. Efemp2 (EGF-containing fibulin-like extracellular matrix protein 2): listed by Baccin 2020, Cain 2020, LIANA mouse consensus, OmniPath ligrecextra, Skelly 2018; secreted ligand; curators' verdict: incorrect; PMID 16713569, 16189514
2. Slpi (Antileukoproteinase): listed by Baccin 2020, CellTalkDB, ConnectomeDB2025, LIANA mouse consensus; inferred from the human pair; ecm ligand; curators' verdict: correct; PMID 19333378
3. BC055324: listed by Cain 2020, Skelly 2018
4. Cfap276 (Cilia- and flagella-associated protein 276): listed by OmniPath ligrecextra, Skelly 2018
5. B1AQ85: listed by OmniPath ligrecextra; PMID 16713569, 16189514
6. B1AQ89: listed by OmniPath ligrecextra; PMID 16713569, 16189514
7. B1AQ90: listed by OmniPath ligrecextra; PMID 16713569, 16189514
8. Firrm (FIGNL1-interacting regulator of recombination and mitosis): listed by OmniPath ligrecextra
9. Krtap4-7: listed by Baccin 2020; other ligand; curators' verdict: not expressed; PMID 16189514
10. Q9D732: listed by OmniPath ligrecextra; PMID 16713569, 16189514

Receptor: Plscr4
Protein name: Phospholipid scramblase 4